L-proline biosynthesis in Methanosarcina acetivorans (strain ATCC 35395 / DSM 2834 / JCM 12185 / C2A)

Class: Amino-acid biosynthesis

Sub-pathway: L-glutamate 5-semialdehyde from L-glutamate
Step 1 of 2: Glutamate 5-kinase, gene proB (MA_4101), UniProt Q9HHA0, EC 2.7.2.11
  L-glutamate + ATP = L-glutamyl 5-phosphate + ADP [RHEA:14877]
  Location: Cytoplasm
  Function: Catalyzes the transfer of a phosphate group to glutamate to form L-glutamate 5-phosphate.
  Evidence for the pathway: by sequence model
Step 2 of 2: Gamma-glutamyl phosphate reductase, gene proA (MA_4100), UniProt Q9HHA1, EC 1.2.1.41
  L-glutamate 5-semialdehyde + phosphate + NADP(+) = L-glutamyl 5-phosphate + NADPH + H(+) [RHEA:19541]
  Location: Cytoplasm
  Evidence for the pathway: by sequence model

Sub-pathway: L-proline from L-glutamate 5-semialdehyde
Step 1 of 1: Pyrroline-5-carboxylate reductase, gene proC (MA_4102), UniProt Q9HH99, EC 1.5.1.2
  L-proline + NADP(+) = (S)-1-pyrroline-5-carboxylate + NADPH + 2 H(+) [RHEA:14109]
  L-proline + NAD(+) = (S)-1-pyrroline-5-carboxylate + NADH + 2 H(+) [RHEA:14105]
  Location: Cytoplasm
  Evidence for the pathway: experimental (PMID:11844777)
